Target: CAMK1D
Organism: Homo sapiens
Identifier: Q8IU85
Protein name: Calcium/calmodulin-dependent protein kinase type 1D

Regulation collected from pathway and interaction resources:
1. CAMKK1 (Calcium/calmodulin-dependent protein kinase kinase 1) activates CAMK1D [HPRD, HPRD-phos, Kinexus, PhosphoPoint, PhosphoSite, RLIMS-P, SIGNOR, dbPTM, iPTMnet, phosphoELM; PMID 12935886, 18669648]
2. CAMKK2 (Calcium/calmodulin-dependent protein kinase kinase 2) acts on CAMK1D [dbPTM, iPTMnet; PMID 12935886, 18669648]
3. MYC (Myc proto-oncogene protein) inhibits CAMK1D [SPIKE; PMID 17093053]
4. Signalling regulators without a cited paper, each activates CAMK1D: CALM1, CALM2, CALM3 [KEGG-MEDICUS]; CALML6 [KEGG]; STK17A, WEE1 [Wang]
5. AR (Androgen receptor) regulates transcription of CAMK1D [HTRIdb; PMID 20610535]
6. FOXP3 (Forkhead box protein P3) regulates transcription of CAMK1D [HTRIdb; PMID 20554955]
7. GLI1 (Transcription activator GLI1) induces transcription of CAMK1D [TFactS; PMID 19095649]
8. STAT6 (Signal transducer and activator of transcription 6) regulates transcription of CAMK1D [PAZAR; PMID 21828071]
9. Small molecules without a cited paper, each acts on CAMK1D: 25141092 [CancerDrugsDB]
10. Phosphorylation at Ser122 by CAMKK1 [KEA; PMID 18669648]
11. Phosphorylation at Thr180 by CAMKK1 [HPRD, KEA, PhosphoSite, RLIMS-P, SIGNOR, dbPTM, phosphoELM; PMID 12935886, 18669648]; CAMKK2 [dbPTM; PMID 12935886, 18669648]

Intercellular roles and location: intracellular, receptor, transmembrane